Category: NK-2 homeobox
Organism: Homo sapiens
Source: UniProt family, family

Members (7):
1. NKX2-1, NKX2-2, NKX2-3, NKX2-4, NKX2-5, NKX2-6, NKX2-8